RBM22: innate immunity interactions
Curated in InnateDB. Organism: Homo sapiens.

SUZ12 interacts with RBM22 (physical association). anti bait coimmunoprecipitation, epithelial cell, prostate gland, PMID 24457600; affinity chromatography technology, PMID 24457600
ZNF444 interacts with RBM22 (physical association). anti tag coimmunoprecipitation, epithelial cell, embryonic kidney cell line, PMID 26186194